Tetracycline biosynthesis in Saccharomyces cerevisiae S288C
Subsystem of Smallbone2013 - Yeast metabolic model with modular rate law, merged with Pritchard 2002 (BioModels BIOMD0000000473), a genome-scale metabolic model of Saccharomyces cerevisiae S288C. It holds 1 reaction.
The model assigns no subsystems; reactions are grouped by the KEGG pathway of their KEGG reaction, so a group may be only a fragment of its pathway.

1. acetyl-Coa carboxylase
   acetyl-CoA + ATP + bicarbonate <-> ADP + malonyl-CoA + phosphate  (cell)
   KEGG R00742